MNXR174840: ATP phosphohydrolase (disaccharide-importing)

Reaction: H(+) (MNXM1) [side 1] + ADP (MNXM40333) [side 1] + XLXG xyloglucan oligosaccharide (MNXM9239) [side 1] + phosphate (MNXM9) [side 1] = ATP (MNXM3) [side 1] + XLXG xyloglucan oligosaccharide (MNXM9239) [side 2] + H2O (WATER) [side 1]
Mass and charge balanced. Transport between compartments.
Compounds:
- H(+) (MNXM1; mnx:PROTON), H, charge 1, SMILES [H+]
- ADP (MNXM40333; chebi:456216), C10H12N5O10P2, charge -3, SMILES NC1=NC=NC2=C1N=CN2[C@@H]1O[C@H](COP(=O)([O-])OP(=O)([O-])[O-])[C@@H](O)[C@H]1O
- XLXG xyloglucan oligosaccharide (MNXM9239; metacycM:CPD-13377), C45H76O38, charge 0, SMILES OC[C@H]1O[C@@H](O[C@H]2[C@@H](OC[C@H]3O[C@@H](O[C@H]4[C@H](O)[C@@H](O)[C@H](O[C@H]5[C@H](O)[C@@H](O)C(O)O[C@@H]5CO)O[C@@H]4CO[C@H]4OC[C@@H](O)[C@H](O)[C@H]4O)[C@H](O)[C@@H](O)[C@@H]3O[C@@H]3O[C@H](CO[C@H]4OC[C@@H](O)[C@H](O)[C@H]4O)[C@@H](O)[C@H](O)[C@H]3O)OC[C@@H](O)[C@@H]2O)[C@H](O)[C@@H](O)[C@H]1O
- phosphate (MNXM9; chebi:43474), HO4P, charge -2, SMILES [H]OP(=O)([O-])[O-]
- ATP (MNXM3; chebi:30616), C10H12N5O13P3, charge -4, SMILES NC1=NC=NC2=C1N=CN2[C@@H]1O[C@H](COP(=O)([O-])OP(=O)([O-])OP(=O)([O-])[O-])[C@@H](O)[C@H]1O
- H2O (WATER; mnx:WATER), H2O, charge 0, SMILES [H]O[H]
EC numbers: 3.6.3.18 (Transferred entry: 7.5.2.2)

The same reaction in each source database:
- ModelSEED rxn18521 (ATP phosphohydrolase (disaccharide-importing); 3.6.3.18-RXN.ce.metaexp.CPD-13377_CPD-13377; oligosaccharide-transporting ATPase): H2O [inside] + ATP [inside] + XLXG xyloglucan oligosaccharide [outside] = ADP [inside] + Phosphate [inside] + H+ [inside] + XLXG xyloglucan oligosaccharide [inside]
